Participants:
- hancockiamide D [hancockiamide D (1+)]: CHEBI:231787; formula C20H27N2O3, charge 1; SMILES COc1cc(C[C@H]2C[NH2+][C@@H](Cc3ccccc3)CN2)cc(OC)c1O
- reduced [NADPH--hemoprotein reductase]: GENERIC:11964; reactive part FMNH2 (CHEBI:57618)
- O2 [dioxygen]: CHEBI:15379; formula O2, charge 0; SMILES O=O
- hancockiamide H [hancockiamide H (1+)]: CHEBI:231794; formula C20H25N2O3, charge 1; SMILES COc1cc(C[C@H]2C[NH2+][C@@H](Cc3ccccc3)CN2)cc2c1OCO2
- oxidized [NADPH--hemoprotein reductase]: GENERIC:11965; reactive part FMN (CHEBI:58210)
- H(+) [hydron]: CHEBI:15378; formula H, charge 1; SMILES [H+]
- 2 x H2O [water]: CHEBI:15377; formula H2O, charge 0; SMILES O
Reaction SMILES (left to right): COC1=CC(C[C@H]2C[NH2+][C@@H](CC3=CC=CC=C3)CN2)=CC(OC)=C1O.CC1=C(C)C=C2C(=C1)NC1=C(NC(=O)NC1=O)N2C[C@H](O)[C@H](O)[C@H](O)COP(=O)([O-])[O-].O=O>>COC1=C2OCOC2=CC(C[C@H]2C[NH2+][C@@H](CC3=CC=CC=C3)CN2)=C1.CC1=C(C)C=C2C(=C1)/N=C1/C(=O)[N-]C(=O)N=C1N2C[C@H](O)[C@H](O)[C@H](O)COP(=O)([O-])[O-].[H]O[H].[H]O[H].[H+]
Status: approved, chemically balanced.

Enzymes curated in Swiss-Prot (1 proteins, 1 organisms):
- Aspergillus hancockii: Cytochrome P450 monooxygenase hkm5 (P0DUL3; physiological direction left-to-right; experimental; PMID:33242032)

Literature: PMID:33242032

These participants make up RHEA:81131: hancockiamide D + reduced [NADPH--hemoprotein reductase] + O2 = hancockiamide H + oxidized [NADPH--hemoprotein reductase] + 2 H2O + H(+)
